Ortholog: teichuronic acid biosynthesis glycosyltransferase TuaH
KEGG ortholog K16699
Symbol: tuaH
EC: 2.4.-.-

[Genes in model organisms]
* Bacillus subtilis subsp. subtilis 168: tuaH
